EC 3.4.19.1: acylaminoacyl-peptidase

Other names: acylamino-acid-releasing enzyme; alpha-N-acylpeptide hydrolase; N-acylpeptide hydrolase; oxidized protein hydrolase
Class: Hydrolases (EC 3.-.-.-) > Acting on peptide bonds (peptidases) (EC 3.4.-.-) > Omega peptidases (EC 3.4.19.-)
Reaction catalysed:
- Cleavage of an N-acetyl or N-formyl amino acid from the N-terminus of a polypeptide
- Internal cleavage of oxidized and glycated proteins
Comments:
- This is a bifunctional serine protease that has exopeptidase activity against N(alpha)-acylated peptides and endopeptidase activity against oxidized and glycated proteins.
- In its exopeptidase mode the enzyme cleaves an N-acetyl or N-formyl amino acid from the N-terminus of a polypeptide.
- This class of enzymes is evolutionary deeply conserved and is found in bacteria, archaea, animals and plants with different quartenary structures.
- In humans, malfunction is linked to different types of cancer and sarcoma cell viability.
- Belongs to peptidase family S9C.
- Formerly EC 3.4.14.3.

Swiss-Prot proteins (10 in 9 organisms):
- Aeropyrum pernix (strain ATCC 700893 / DSM 11879 / JCM 9820 / NBRC 100138 / K1): APE_1547.1 (Q9YBQ2)
- Arabidopsis thaliana (Mouse-ear cress): AARE (Q84LM4)
- Bos taurus (Bovine): APEH (P80227)
- Homo sapiens (Human): APEH (P13798)
- Mus musculus (Mouse): Apeh (Q8R146)
- Oryctolagus cuniculus (Rabbit): APEH (P25154)
- Oryza sativa subsp. japonica (Rice): Os10g0415600 (Q0IXP9), Os10g0415800 (Q338C0)
- Rattus norvegicus (Rat): Apeh (P13676)
- Sus scrofa (Pig): APEH (P19205)
